# MID1IP1
Organism: Homo sapiens
Identifier: Q9NPA3
Protein name: Mid1-interacting protein 1

Regulation collected from pathway and interaction resources:
THRSP (Thyroid hormone-inducible hepatic protein) inhibits MID1IP1 [SIGNOR; PMID 20952657]
AR (Androgen receptor) regulates transcription of MID1IP1 [HTRIdb; PMID 20610535]
FOXP3 (Forkhead box protein P3) regulates transcription of MID1IP1 [HTRIdb; PMID 20554955]
Binding partners, no direction known: MID1 [BioGRID, HINT, HPRD; PMID 15070402, 33961781]; SUFU [HINT, HPRD, IntAct, SPIKE; PMID 33961781, 16189514]

Intercellular roles and location: intracellular